# Lysine - Lactobacillaceae

Organism: Lactobacillaceae
Source: RegPrecise 3
Regulator type: RNA regulatory element
Genomes: Leuconostoc mesenteroides subsp. mesenteroides ATCC 8293 (8 genes); Oenococcus oeni PSU-1 (9 genes); Lactobacillus plantarum WCFS1 (1 genes); Lactobacillus johnsonii NCC 533 (2 genes); Lactobacillus acidophilus NCFM (9 genes); Pediococcus pentosaceus ATCC 25745 (3 genes); Lactobacillus sakei subsp. sakei 23K (1 genes); Lactobacillus delbrueckii subsp. bulgaricus ATCC BAA-365 (2 genes); Lactobacillus casei ATCC 334 (7 genes); Lactobacillus fermentum IFO 3956 (8 genes); Lactobacillus salivarius subsp. salivarius UCC118 (1 genes); Lactobacillus brevis ATCC 367 (1 genes); Lactobacillus helveticus DPC 4571 (9 genes); Lactobacillus reuteri JCM 1112 (8 genes); Lactobacillus rhamnosus GG (5 genes)

Regulated gene orthologs, most conserved first:
- lysP (Lysine-specific permease): 8 of 15 genomes (LEUM_1849, lp_1008, PEPE_1438, LSA1817, LAF_1536, LSL_0188, LVIS_1712, LAR_1410)
- lysA (Diaminopimelate decarboxylase (EC 4.1.1.20)): 8 of 15 genomes (LEUM_0667, OEOE_0771, LBA0851, LSEI_0098, LAF_0854, lhv_0905, LAR_0592, LGG_00112)
- dapD (2,3,4,5-tetrahydropyridine-2,6-dicarboxylate N-acetyltransferase (EC 2.3.1.89)): 8 of 15 genomes (LEUM_0668, OEOE_0772, LBA0852, LSEI_0097, LAF_0855, lhv_0906, LAR_0593, LGG_00111)
- dapL (N-acetyl-L,L-diaminopimelate deacetylase (EC 3.5.1.47)): 8 of 15 genomes (LEUM_0669, OEOE_0773, LBA0853, LSEI_0096, LAF_0856, lhv_0907, LAR_0594, LGG_00110)
- dapA (Dihydrodipicolinate synthase (EC 4.2.1.52)): 7 of 15 genomes (LEUM_0670, OEOE_0774, LBA0854, LSEI_0095, LAF_0857, lhv_0908, LAR_0595)
- dapB (Dihydrodipicolinate reductase (EC 1.3.1.26)): 7 of 15 genomes (LEUM_0671, OEOE_0775, LBA0855, LSEI_0094, LAF_0858, lhv_0909, LAR_0596)
- lysX (Predicted lysine ABC transporter, fusion of binding protein and permease protein): 7 of 15 genomes (OEOE_0751, LJ0087, LBA0112, LBUL_0145, LSEI_2837, lhv_0123, LGG_02848)
- lysY (Predicted lysine ABC transporter, ATPase component): 7 of 15 genomes (OEOE_0750, LJ0086, LBA0111, LBUL_0144, LSEI_2838, lhv_0122, LGG_02849)
- asd (Aspartate-semialdehyde dehydrogenase (EC 1.2.1.11)): 6 of 15 genomes (LEUM_1940, OEOE_0776, LBA0857, LAF_0860, lhv_0911, LAR_0598)
- patA (N-acetyl-L,L-diaminopimelate aminotransferase (EC 2.6.1.-)): 5 of 15 genomes (OEOE_0777, LBA0856, LAF_0859, lhv_0910, LAR_0597)
- dapX (Diaminopimelate epimerase alternative form predicted for S.aureus (EC 5.1.1.7)): 1 of 15 genomes (LEUM_1941)
- lysC (Aspartokinase (EC 2.7.2.4)): 1 of 15 genomes (PEPE_0137)
- dapF (Diaminopimelate epimerase (EC 5.1.1.7)): 1 of 15 genomes (PEPE_0138)

Biological process: Lysine biosynthesis
Effector: Lysine
Regulator family: RF00168
